Mechanism and regulation of cuproptosis
Tumor glucose reprogramming suppresses cuproptosis: A review. Xiao-Hang Song, et al. Biomol Biomed. 2025 Sep 29;26(2). PMC12505534, F2

Mechanism and regulation of cuproptosis. (A) The major pathway of cuproptosis. FDX1 is the upstream regulator of cuproptosis and promotes DLAT lipoylation through direct binding to LIAS. The lipoylation of DLAT binds to Cu1+, resulting in aggregation. This process leads to proteotoxic stress, loss of Fe-S and cell death. (B) Copper in the pathway of cuproptosis. Cu1+ is transported into the cytoplasm via SLC31A1 and into the mitochondria via SLC25A3. In mitochondria, Cu2+ can be reduced to Cu1+ by FDX1. Cu1+ binds to the lipoylation of DLAT to facilitate the process of cuproptosis and can also be bound by GSH. (C) Factors negatively associated with cuproptosis. The green labels represent factors that are negatively associated with cuproptosis. These include genes that are negatively associated with cuproptosis (GLS, CDKN2A, and MTF1), glycolysis, GSH, and ATP7A/B

Text mining of the figure suggests these Homo sapiens genes: DLAT, LIAS, FDX1, SLC25A3, GLS, FES, MTF1, CDKN2A, SLC31A1, ATP7B, ATP7A
